naseseazine C, C3-aryl pyrroloindolines biosynthetic gene cluster from Streptomyces sp. (MIBiG BGC0001948)

Organism: Streptomyces sp. (NCBI taxon 1931)
Biosynthetic class: other
Locus: MH201515.1
Annotation: completeness unknown, quality questionable.

Compounds
- naseseazine C: C32H32N6O4, 564.2485 Da; SMILES C1C[C@H]2C(=O)N3[C@@H](C[C@@]4([C@H]3NC5=CC=CC=C54)C6=CC7=C(C=C6)NC=C7C[C@H]8C(=O)N9CCC[C@H]9C(=O)N8)C(=O)N2C1; database ids pubchem:132494535
- C3-aryl pyrroloindolines

Genes, in cluster order
- AWF71595.1 (241 aa, + strand): CdpS. predicted role: biosynthetic; domains cycdipepsynth, CDPS
- AWF71596.1 (401 aa, + strand): NascB. predicted role: biosynthetic, additional; domains p450
- AWF71597.1 (491 aa, + strand): trasportor protein. predicted role: transport

References: PMID 30356123